A compound

Properties
  Formula: C11H12O3
  Exact mass: 192.0786
  Mol weight: 192.21

Classification
  Lipids > PK  Polyketides > PK15 Phenolic lipids > PK1502 Alkyl catechols and derivatives

The compound described above: Dehydrozingerone
KEGG compound C17840

Cross-references
  CAS: 1080-12-2
  PubChem: 96024127
  PDB-CCD: GJK[PDBj]
  NIKKAJI: J136.532K
